Published model iSS724: Histidine metabolism
Organism: an organism that the file does not name
1 reaction.
The model file names no subsystems; reactions are grouped by the subsystem or pathway that their identifiers have in BiGG, VMH, KEGG or MetaCyc, so a group may be only a fragment of its pathway.

1. Histidine decarboxylase (HDC), EC 4.1.1.22, 4.1.1.28
   HIS -> CO2 + HISTM  (cytoplasm)